Reaction class: C1y-C6a:O2x+*-*+O6a:C1x+O1a-C1b+O6a; O2x-O1a:C1y-*:C1y-C1c
KEGG reaction class RC02537 (atom-type changes at the reaction centre, the different atoms and the matched atoms)

[Substrate-product pairs]
5-(3-Pyridyl)-2-hydroxytetrahydrofuran / gamma-Hydroxy-3-pyridinebutanoate

[Reactions]
5-(3-Pyridyl)-2-hydroxytetrahydrofuran <=> gamma-Hydroxy-3-pyridinebutanoate (R09439)
